ACTA1 (actin, alpha 1, skeletal muscle)
Signalling relations curated in SPIKE. Organism: Homo sapiens.

- Member of: NuA4 (complex); Actin (family)
- Upstream: GLRX activates (+) ACTA1 by s-glutathionylation. Arnon coment: In this system the direction of the reaction that GLRX promote is oposite to its regular deglutatoionylation role [Starke 2003, PMID 12556467]
- Interacts with: TAGLN (IP) [PMID 16189514]; TRIM63 (Y2H) [PMID 18157088]; SMURF2 (Y2H) [PMID 18157088]; PFN1 (IP) [PMID 16189514]; GSN [PMID 10854330]; GC [PMID 7703225]; SMTN (IP) [PMID 16189514]; FSCN1 (IP) [PMID 16189514]; SRC [PMID 16291744]; MYO7A (IP) [PMID 18160714]; MYL1 (IP) [PMID 16189514]; RAC1 (IP) [PMID 16189514]; PTPN1 [PMID 16291744]; ANXA8 [PMID 16638567]; DMD (IP) [PMID 16189514]; DNASE1 [PMID 2395459]; CCT5 (IP) [PMID 16189514]; CFL1 (IP) [PMID 16713569]; TNNI3K (Y2H) [PMID 12721663]